MNXR162981: Transport of ThrMetArg, Extracellular

Reaction: PMF (MNXM01) [side 1] + Threonyl-Methionyl-Arginine (MNXM744913) [side 1] = PMF (MNXM01) [side 2] + Threonyl-Methionyl-Arginine (MNXM744913) [side 2]
Mass and charge balanced. Transport between compartments.
Compounds:
- PMF (MNXM01; mnx:PMF), H, charge 1, SMILES [H+]
- Threonyl-Methionyl-Arginine (MNXM744913; biggM:thrmetarg), C15H31N6O5S, charge 1, SMILES CSCC[C@H](NC(=O)[C@H](N)[C@@H](C)O)C(=O)N[C@H](CCCNC(N)=[NH2+])C(=O)O

The same reaction in each source database:
- BiGG THRMETARGt (Transport of ThrMetArg, Extracellular): H+ [cytosol] + Threonyl-Methionyl-Arginine [cytosol] = H+ [extracellular] + Threonyl-Methionyl-Arginine [extracellular]
- VMH THRMETARGt: h [extracellular] + Threonyl-Methionyl-Arginine [extracellular] => h [cytosol] + Threonyl-Methionyl-Arginine [cytosol]
